Plag1 (pleiomorphic adenoma gene 1)
Mus musculus, TRRUST v2

Content: regulatory links found by sentence-based text mining and checked by hand

Activated targets (2):
- Egr1 (early growth response 1): PMID 21858056
- Igf2 (insulin-like growth factor 2): PMID 11888928

Targets, direction not stated (4):
- Fas (Fas cell surface death receptor): PMID 23690029
- Nkx3-1 (NK3 homeobox 1): PMID 23690029
- Tnfrsf10b (tumor necrosis factor receptor superfamily, member 10b): PMID 23690029
- Trp53 (transformation related protein 53): PMID 23690029
